purine deoxyribonucleosides degradation II

Organisms with evidence: Escherichia coli str. K-12 substr. MG1655, Homo sapiens
Source: MetaCyc
The source copy stores no step order; order and directions below are inferred from shared metabolites.

Reaction steps:
1. 2'-deoxyadenosine + H2O + H+ => 2'-deoxyinosine + ammonium (EC 3.5.4.4; ADDALT-RXN)
   enzyme: deoxyadenosine deaminase [Escherichia coli], encoded by add (b1623); located in cytosol
   enzyme: adenosine deaminase [Homo sapiens], encoded by ADA (P00813)
2. 2'-deoxyinosine + phosphate <=> hypoxanthine + 2-deoxy-α-D-ribose 1-phosphate (EC 2.4.2.1; DEOXYINOPHOSPHOR-RXN)
   enzyme: deoxyinosine phosphorylase [Escherichia coli], encoded by deoD (b4384); located in cytosol
   enzyme: deoxyinosine phosphorylase [Homo sapiens], encoded by PNP (P00491)
3. guanine + 2-deoxy-α-D-ribose 1-phosphate <=> 2'-deoxyguanosine + phosphate (EC 2.4.2.1; DEOXYGUANPHOSPHOR-RXN)
   enzyme: deoxyguanosine phosphorylase [Escherichia coli], encoded by deoD (b4384); inhibited by adenosine (competitive); located in cytosol
   enzyme: deoxyguanosine phosphorylase [Homo sapiens], encoded by PNP (P00491)

Genes (4): add, ADA, deoD, PNP

Identifier: PWY-7179-1
Pathway class: Purine Nucleotide Degradation
Expected taxonomic range: Mammalia
